Reaction class: Z-Z:*+*+*-O0+O1a+O1a:*-*
KEGG reaction class RC02873 (atom-type changes at the reaction centre, the different atoms and the matched atoms)

## Substrate-product pairs
Hydrogen selenide / Selenite

## Reactions
Hydrogen selenide + 3 NADP+ + 3 H2O <=> Selenite + 3 NADPH + 5 H+ (R03596)

## Pathways
Selenocompound metabolism (rn00450)

## Orthologs
thioredoxin reductase (NADPH) [EC:1.8.1.9] (K00384)
thioredoxin reductase (NADPH) [EC:1.8.1.9] (K22182)
